Pentose and glucuronate interconversion in Sorangium cellulosum (strain So ce56) (Polyangium cellulosum (strain So ce56))

Class: Carbohydrate metabolism

Member: Mannonate dehydratase, gene uxuA (sce4078), UniProt A9EVN4, EC 4.2.1.8
  D-mannonate = 2-dehydro-3-deoxy-D-gluconate + H2O [RHEA:20097]
  Cofactors: Fe(2+), Mn(2+)
  Evidence for the pathway: by sequence model
